Organism: Escherichia coli O7:K1 (strain IAI39 / ExPEC)

Sub-pathway: NH(3) and pyruvate from D-alanine
Step 1 of 1: D-amino acid dehydrogenase, gene dadA (ECIAI39_1881), UniProt B7NJF1, EC 1.4.99.-
  a D-alpha-amino acid + A + H2O = a 2-oxocarboxylate + AH2 + NH4(+) [RHEA:18125]
  Cofactors: FAD

Pathway: D-alanine degradation (amino-acid degradation) in Escherichia coli O7:K1 (strain IAI39 / ExPEC).
